IKBKE/IKKepsilon promote NF-kappa-B signaling by mediating phosphorylation of different proteins of NF-kappa-B signaling , such as RELA, CYLD and NFKBIA (Human).
Organism: Homo sapiens
Type: Gene Ontology causal activity model

Steps, upstream to downstream:
1. IkappaB kinase activity, enabled by IKBKE [direct assay: PMID 10882136]
   input: NFKBIA [PMID 10882136]
   occurs in: cytoplasm [PMID 12692549]
   part of: positive regulation of canonical NF-kappaB signal transduction [PMID 10882136]
   directly negatively regulates (-) step 8 (NFKBIA protein sequestering activity) [direct assay: PMID 10882136]
2. protein serine/threonine kinase activity, enabled by IKBKE [direct assay: PMID 16840782]
   input: RELA [PMID 16840782]
   occurs in: cytoplasm [PMID 12692549]
   part of: positive regulation of canonical NF-kappaB signal transduction [PMID 16840782]
   directly positively regulates (+) step 9 (RELA DNA-binding transcription factor activity) [direct assay: PMID 16840782]
3. protein serine/threonine kinase activity, enabled by IKBKE [direct assay: PMID 19481526]
   input: CYLD [PMID 19481526]
   occurs in: cytoplasm [PMID 12692549]
   part of: positive regulation of canonical NF-kappaB signal transduction [PMID 19481526]
   directly negatively regulates (-) step 4 (CYLD K63-linked deubiquitinase activity) [direct assay: PMID 19481526]
4. K63-linked deubiquitinase activity, enabled by CYLD [direct assay: PMID 27746020]
   part of: negative regulation of canonical NF-kappaB signal transduction [PMID 27746020]
   removes input for (-) step 5 (TAB2 K63-linked polyubiquitin modification-dependent protein binding) [direct assay: PMID 27746020]
5. K63-linked polyubiquitin modification-dependent protein binding, enabled by TAB2 [direct assay: PMID 15327770]
   part of: positive regulation of canonical NF-kappaB signal transduction (part of defense response to bacterium) [PMID 15327770]
   directly positively regulates (+) step 6 (MAP3K7 protein serine/threonine kinase activity) [direct assay: PMID 15327770]
6. protein serine/threonine kinase activity, enabled by MAP3K7 [direct assay: PMID 11460167]
   input: IKBKB [PMID 11460167]
   part of: positive regulation of canonical NF-kappaB signal transduction (part of defense response to bacterium) [PMID 11460167]
   directly positively regulates (+) step 7 (IKBKB IkappaB kinase activity) [direct assay: PMID 11460167]
7. IkappaB kinase activity, enabled by IKBKB [direct assay: PMID 9346484]
   input: NFKBIA [PMID 9346484]
   occurs in: cytoplasm [PMID 9804806]
   part of: positive regulation of canonical NF-kappaB signal transduction [PMID 9346484]
   indirectly negatively regulates (-) step 8 (NFKBIA protein sequestering activity) [direct assay: PMID 9346484]
8. protein sequestering activity, enabled by NFKBIA [direct assay: PMID 1493333]
   input: RELA [PMID 1493333]; NFKB1 [PMID 1493333]
   occurs in: cytoplasm [PMID 1493333]
   part of: negative regulation of canonical NF-kappaB signal transduction [PMID 25038658]
   directly negatively regulates (-) step 10 (NFKB1 DNA-binding transcription factor activity) [direct assay: PMID 1493333]; step 9 (RELA DNA-binding transcription factor activity) [direct assay: PMID 1493333]
9. DNA-binding transcription factor activity, enabled by RELA [direct assay: PMID 12048232]
   occurs in: chromatin [PMID 8413223]
   part of: canonical NF-kappaB signal transduction [PMID 1406630]
10. DNA-binding transcription factor activity, enabled by NFKB1 [direct assay: PMID 17426251]
   occurs in: chromatin [PMID 8413223]
   part of: canonical NF-kappaB signal transduction [PMID 34721373]

Gene products: CYLD, IKBKB, IKBKE, MAP3K7, NFKB1, NFKBIA, RELA, TAB2